di-trans,poly-cis-Undecaprenyl phosphate (cpd19245) in ModelSEED biochemistry

formula C55H89O4P, charge -2, mass 846.0; SMILES CC(C)=CCC/C(C)=C/CC/C(C)=C/CC/C(C)=C\CC/C(C)=C\CC/C(C)=C\CC/C(C)=C\CC/C(C)=C\CC/C(C)=C\CC/C(C)=C\CC/C(C)=C\COP(=O)([O-])[O-]; InChIKey UFPHFKCTOZIAFY-NTDVEAECSA-L

Synonyms: (2Z,6Z,10Z,14Z,18Z,22Z,26Z,30Z,34E,38E)-3,7,11,15,19,23,27,31,35,39,43-undecamethyltetratetraconta-2,6,10,14,18,22,26,30,34,38,42-undecaen-1-yl phosphate; di-trans,octa-cis-undecaprenyl phosphate; ditrans,octacis-undecaprenyl phosphate; ditrans,polycis-undecaprenyl phosphate; C55-P; Und-P; Undecaprenyl phosphate; ditrans,octacis-Undecaprenyl phosphate

KEGG C17556; MetaCyc CPD-9646; ChEBI 60392; BiGG udcpp

Formed in:
- Lipid IV(A) + Undecaprenyl phosphate alpha-L-Ara4N <=> di-trans,poly-cis-Undecaprenyl phosphate + Lipid IIA (rxn16615, EC 2.4.2.43)
- kdo2-lipid iva + Undecaprenyl phosphate alpha-L-Ara4N <=> di-trans,poly-cis-Undecaprenyl phosphate + alpha-Kdo-(2->4)-alpha-Kdo-(2->6)-[4-P-L-Ara4N]-lipid IVA (rxn16616, EC 2.4.2.43)
- kdo2-lipid a + Undecaprenyl phosphate alpha-L-Ara4N <=> di-trans,poly-cis-Undecaprenyl phosphate + alpha-Kdo-(2->4)-alpha-Kdo-(2->6)-[4-P-L-Ara4N]-lipid A (rxn16623, EC 2.4.2.43)
- Peptidoglycans + Teichoic-P-Gro-Glc <=> di-trans,poly-cis-Undecaprenyl phosphate + Teichoic-peptidoglycan (rxn27285, EC 2.7.8.-)
- H2O + Bactoprenyl diphosphate => Phosphate + H+ + di-trans,poly-cis-Undecaprenyl phosphate (rxn27419, EC 3.6.1.27)
- 2 ATP + 2 UDP-glucose + UDP-N-acetylglucosamine + 2 UDP-galactose + kdo2-lipid a + 3 ADP-L-glycero-D-manno-heptose + undecaprenyl phosphate-4-amino-4-deoxy-L-arabinose + 0.04 Phosphatidylethanolamine (S. typhimurium) <=> 5 ADP + 5 UDP + 9 H+ + di-trans,poly-cis-Undecaprenyl phosphate + 0.04 1,2 diacylglycerol (S. typhimurium) + lipopolysaccharide core in salmonella (rxn30492)
- ATP + Undecaprenol => ADP + H+ + di-trans,poly-cis-Undecaprenyl phosphate (rxn30545)
- H2O [inside] + ATP [inside] + di-trans,poly-cis-Undecaprenyl phosphate [inside] => ADP [inside] + Phosphate [inside] + H+ [inside] + di-trans,poly-cis-Undecaprenyl phosphate [outside] (rxn37986, EC 3.6.3.1)
- ATP + di-trans,poly-cis-Undecaprenol <=> ADP + H+ + di-trans,poly-cis-Undecaprenyl phosphate (rxn39509, EC 2.7.1.66)
- kdo2-lipid a + Undecaprenyl phosphate alpha-L-Ara4N => di-trans,poly-cis-Undecaprenyl phosphate (rxn40795, EC 2.4.2.43)
- Bactoprenyl diphosphate + kdo2-lipid a <=> di-trans,poly-cis-Undecaprenyl phosphate + alpha-D-Kdo-(2->4)-alpha-D-Kdo-(2->6)-lipid A 1-diphosphate (rxn40964, EC 2.7.4.29)
- C55-P-GlcNAc + Gro-P-n-Gro-P-Glc2-DAG <=> H+ + di-trans,poly-cis-Undecaprenyl phosphate (rxn41477)
- H2O + GlcNAc-(1->4)-MurNAc-pentapeptide-diphosphoundecaprenol + CPD-19352 <=> 2 H+ + Bactoprenyl diphosphate + di-trans,poly-cis-Undecaprenyl phosphate + Bacillus-Teichuronic-Peptidoglycan (rxn42283, EC 2.7.8.M1)
- H2O + D-Alanyl-alanyl-poly(glycerolphosphate) + GlcNAc-(1->4)-MurNAc-pentapeptide-diphosphoundecaprenol <=> 2 H+ + Bactoprenyl diphosphate + di-trans,poly-cis-Undecaprenyl phosphate + Gro-P-Teichoic-peptidoglycan (rxn43297)
- H2O + GlcNAc-(1->4)-MurNAc-pentapeptide-diphosphoundecaprenol + CPD-19345 <=> 2 H+ + Bactoprenyl diphosphate + di-trans,poly-cis-Undecaprenyl phosphate + Minor-Teichoic-Bacillus-peptidoglycan (rxn46010)
- H2O + NAcMur-Peptide-NAcGlc-Undecaprenols + Teichoic-Acid <=> 2 H+ + Bactoprenyl diphosphate + di-trans,poly-cis-Undecaprenyl phosphate + Teichoic-Peptidoglycan-Complex (rxn46768)
- H2O + GlcNAc-(1->4)-MurNAc(oyl-L-Ala-gamma-D-Glu-L-Lys-(Gly)5-D-Ala-D-Ala)-diphosphoundecaprenol + CPD-19305 <=> 2 H+ + Bactoprenyl diphosphate + di-trans,poly-cis-Undecaprenyl phosphate + Rbo-P-Teichoic-aureus-peptidoglycan (rxn47076)
- H2O + GlcNAc-(1->4)-MurNAc-pentapeptide-diphosphoundecaprenol + CPD-19310 <=> 2 H+ + Bactoprenyl diphosphate + di-trans,poly-cis-Undecaprenyl phosphate + Rbo-P-Teichoic-Bacillus-peptidoglycan (rxn48016)
- Diphosphoryl hexaacyl lipid A + Undecaprenyl phosphate alpha-L-Ara4N <=> di-trans,poly-cis-Undecaprenyl phosphate + beta-L-Ara4N-lipid A (E. coli) (rxn49803)
- kdo2-lipid a + 2 Undecaprenyl phosphate alpha-L-Ara4N <=> 2 di-trans,poly-cis-Undecaprenyl phosphate + (beta-L-Ara4N)2-(Kdo)2-lipid A (rxn50382)
- Undecaprenyl phosphate alpha-L-Ara4N + lipid A <=> di-trans,poly-cis-Undecaprenyl phosphate + 4-amino-4-deoxy-beta-L-arabinopyranosyl-lipid A (rxn53203)
- beta-D-glucosyl ditrans,octacis-undecaprenyl phosphate + alpha-D-Man-(1->2)-alpha-D-Man-(1->2)-beta-D-Man-(1->3)-GlcNAc-PP-undecaprenol <=> H+ + di-trans,poly-cis-Undecaprenyl phosphate + alpha-D-Man-(1->2)-alpha-D-Man-(1->2)-[alpha-D-Glc-(1->3))]-beta-D-Man-(1->3)-alpha-D-GlcNAc-PP-Und (rxn57241)
- beta-D-glucosyl ditrans,octacis-undecaprenyl phosphate + alpha-D-Man-(1->2)-alpha-D-Man-(1->2)-beta-D-Man-(1->3)-GlcNAc-PP-undecaprenol <=> H+ + di-trans,poly-cis-Undecaprenyl phosphate + alpha-D-Man-(1->2)-[alpha-D-Glc-(1->4)]-alpha-D-Man-(1->2)-beta-D-Man-(1->3)-alpha-D-GlcNAc-PP-undecaprenol (rxn58911)
- beta-D-glucosyl ditrans,octacis-undecaprenyl phosphate + alpha-D-Man-(1->2)-alpha-D-Man-(1->2)-beta-D-Man-(1->3)-GlcNAc-PP-undecaprenol <=> H+ + di-trans,poly-cis-Undecaprenyl phosphate + alpha-D-Man-(1->2)-alpha-D-Man-(1->2)-beta-D-Man-(1->3)-[alpha-D-Glc-(1->6)-]-alpha-D-GlcNAc-PP-undecaprenol (rxn58924)
- Bactoprenyl diphosphate + core oligosaccharide-lipid A (E. coli K-12 core type) (no GlcNAc) <=> di-trans,poly-cis-Undecaprenyl phosphate + lipid A-core 1-diphosphate (rxn59238)
- beta-D-glucosyl ditrans,octacis-undecaprenyl phosphate + Salmonella enterica serotype O:6,14 O antigen <=> H+ + di-trans,poly-cis-Undecaprenyl phosphate + Escherichia coli serotype O:44 O antigen (rxn60030)
Consumed in:
- UDP-glucose + di-trans,poly-cis-Undecaprenyl phosphate <=> UMP + alpha-D-Glucopyranosyl-diphospho-ditrans,octacis-undecaprenol (rxn16485, EC 2.7.8.31)
- UDP-N-acetylglucosamine + di-trans,poly-cis-Undecaprenyl phosphate <=> UMP + Undecaprenyl diphospho N-acetyl-glucosamine (rxn19774, EC 2.7.8.33)
- UDP-N-acetylmuramoyl-L-Ala-D-gamma-Glu-6-carboxy-L-Lys-(D-Ala)2 + di-trans,poly-cis-Undecaprenyl phosphate <=> UMP + Undecaprenyl-diphospho-N-acetylmuramoyl-L-alanyl-D-glutamyl-meso-2-6-diaminopimeloyl-D-alanyl-D-alanine (rxn20546, EC 2.7.8.13)
- di-trans,poly-cis-Undecaprenyl phosphate + UDP-Mur2Ac(oyl-L-Ala-g-D-Glu-L-Lys-D-Ala) <=> UMP + N-acetylmuramoyl-L-alanyl-gamma-D-glutamyl-L-lysyl- D-alanyl-diphosphoundecaprenol (rxn21658, EC 2.7.8.13)
- di-trans,poly-cis-Undecaprenyl phosphate + UDP-GLUCOSE <=> UMP + alpha-D-glucopyranosyl-diphosphoundecaprenol (rxn22138, EC 2.7.8.31)
- di-trans,poly-cis-Undecaprenyl phosphate + UDP-2,4-diacetamido-2,4,6-trideoxy-alpha-D-glucopyranose <=> UMP + N,N'-diacetylbacillosaminyl-alpha1-diphospho-di-trans,octa-cis-undecaprenol (rxn23517, EC 2.7.8.-)
- UDPMurAc(oyl-L-Ala-D-gamma-Glu-L-Lys-D-Ala-D-Ala) + di-trans,poly-cis-Undecaprenyl phosphate <=> UMP + N-acetylmuramoyl-L-alanyl-gamma-D-glutamyl-L-lysyl- D-alanyl-D-alanine-diphosphoundecaprenol (rxn25274, EC 2.7.8.13)
- 2 di-trans,poly-cis-Undecaprenyl phosphate + 4'-alpha-L-Ara4N-alpha-Kdo-(2->4)-alpha-Kdo-(2->6)-[P4'-alpha-L-ara4N]-lipid A => kdo2-lipid a + 2 Undecaprenyl phosphate alpha-L-Ara4N (rxn25998, EC 2.4.2.43)
- UDP-L-Ara4FN + di-trans,poly-cis-Undecaprenyl phosphate <=> UDP + Undecaprenyl phosphate alpha-L-Ara4FN (rxn26064, EC 2.4.2.53, 2.7.8.30)
- di-trans,poly-cis-Undecaprenyl phosphate + lipid A-core 1-diphosphate => Bactoprenyl diphosphate + lipid A-core (rxn26315)
- UDP-galactose + di-trans,poly-cis-Undecaprenyl phosphate <=> UMP + Undecaprenyl diphosphate galactose (rxn30536)
- UDP-L-Ara4N + di-trans,poly-cis-Undecaprenyl phosphate <=> UDP + undecaprenyl phosphate-4-amino-4-deoxy-L-arabinose (rxn30539)
- UDP-glucose + di-trans,poly-cis-Undecaprenyl phosphate <=> UMP + alpha-D-glucopyranosyl-diphosphoundecaprenol (rxn37093, EC 2.7.8.31)
- UDP-galactose + di-trans,poly-cis-Undecaprenyl phosphate <=> UMP + alpha-D-Galactosyl-diphosphoundecaprenol (rxn39303)
- UDPMurAc(oyl-L-Ala-D-gamma-Glu-L-Lys-D-Ala-D-Ala) + di-trans,poly-cis-Undecaprenyl phosphate <=> UMP + MurAc(oyl-L-Ala-D-gamma-Glu-L-Lys-D-Ala-D-Ala)-diphospho- undecaprenol (rxn39510)
- GDP-mannose + di-trans,poly-cis-Undecaprenyl phosphate <=> GDP + D-Mannosyl-1-phosphoundecaprenol (rxn39801, EC 2.4.1.54)
- UDP-N-acetyl-D-galactosamine + di-trans,poly-cis-Undecaprenyl phosphate <=> UMP + N-Acetyl-alpha-D-galactosaminyl-diphospho-ditrans,octacis-undecaprenol (rxn40259, EC 2.7.8.40)
- di-trans,poly-cis-Undecaprenyl phosphate + UDP-D-galactopyranose <=> UMP + alpha-D-Galactosyl-diphosphoundecaprenol (rxn43103, EC 2.7.8.6)
- di-trans,poly-cis-Undecaprenyl phosphate + UDP-GalNAc <=> UMP + N-Acetyl-alpha-D-galactosaminyl-diphospho-ditrans,octacis-undecaprenol (rxn44193, EC 2.7.8.40)
- di-trans,poly-cis-Undecaprenyl phosphate + UDP-2-acetamido-4-amino-2,4,6-trideoxy-alpha-D-galactose <=> UMP + 2-acetamido-4-amino-2,4,6-trideoxy-alpha-D-galactosyl-diphospho-ditrans,octacis-undecaprenol (rxn44830)
- UDP-glucose + di-trans,poly-cis-Undecaprenyl phosphate <=> UDP + beta-D-glucosyl ditrans,octacis-undecaprenyl phosphate (rxn46510, EC 2.4.1.78)
- UDP-N-acetylglucosamine + di-trans,poly-cis-Undecaprenyl phosphate <=> UDP + C55-P-GlcNAc (rxn47336)
- di-trans,poly-cis-Undecaprenyl phosphate + UDP-N-acetyl-alpha-D-muramoyl-L-alanyl-gamma-D-glutamyl-meso-2,6-diaminopimeloyl-D-alanyl-D-lactate <=> UMP + Und-PP-MurNAc-L-Ala-gamma-D-Glu-meso-DAP-D-Ala-D-Lac (rxn57997)
- di-trans,poly-cis-Undecaprenyl phosphate + UDP-6-deoxy-N- acetylglucosamine <=> UMP + N-acetyl-alpha-D-quinovosaminyl-diphospho-ditrans,octacis-undecaprenol (rxn59771)